Pathway: fatty acid biosynthesis
Organism: Bacillus licheniformis (strain ATCC 14580 / DSM 13 / JCM 2505 / CCUG 7422 / NBRC 12200 / NCIMB 9375 / NCTC 10341 / NRRL NRS-1264 / Gibson 46)

Class: Lipid metabolism

Member: Acyl carrier protein, gene acpP (BLi01813), UniProt Q65JQ6
  Location: Cytoplasm
  Function: Carrier of the growing fatty acid chain in fatty acid biosynthesis.
  Evidence for the pathway: by sequence model
